Tetrahydrofolate interconversion in Akkermansia muciniphila (strain ATCC BAA-835 / DSM 22959 / JCM 33894 / BCRC 81048 / CCUG 64013 / CIP 107961 / Muc)

Class: One-carbon metabolism

Member: Bifunctional protein FolD, gene folD (Amuc_1641), UniProt B2UM17, EC 1.5.1.5, 3.5.4.9
  (6R)-5,10-methylene-5,6,7,8-tetrahydrofolate + NADP(+) = (6R)-5,10-methenyltetrahydrofolate + NADPH [RHEA:22812]
  (6R)-5,10-methenyltetrahydrofolate + H2O = (6R)-10-formyltetrahydrofolate + H(+) [RHEA:23700]
  Evidence for the pathway: by sequence model
